fatty acid beta-oxidation III (unsaturated, odd number)

Organism: Homo sapiens
Source: HumanCyc (Pathway Commons 12) PWY-5137

Steps:

(1) a cis-3-enoyl-CoA → a trans-2-enoyl-CoA
Equation: a cis-3-enoyl-CoA → a trans-2-enoyl-CoA
Compartment: cytosol
Enzyme or catalyst: peroxisomal bifunctional enzyme PBE PBFE (HS17054-MONOMER) | PBE (EHHADH) [peroxisome] | 3,2-trans-enoyl-CoA isomerase, mitochondrial (ECI1) [mitochondrion] | peroxisomal bifunctional enzyme PBE PBFE (HS15845-MONOMER) | DRS-1 (ECI2) [peroxisome] (EC 5.3.3.8)
Where:
  a cis-3-enoyl-CoA = cis-3-enoyl-CoA
  a trans-2-enoyl-CoA = trans-2-enoyl-CoA

Participating genes (5): ECI1, ECI2, EHHADH, HS15845-MONOMER, HS17054-MONOMER